Organism: Homo sapiens
Source: CORUM
Cell line: in vitro
Purification: far western blotting
Reference: PMID 7679113

Subunits (2):
- PDGFB (platelet derived growth factor subunit B): Platelet-derived growth factor subunit B; 2 copies
- PDGFRB (platelet derived growth factor receptor beta): Platelet-derived growth factor receptor beta; 2 copies

Complex: PDGFB-PDGFRB complex
Functions: platelet-derived growth factor receptor-beta signaling pathway
